# Fumiquinazoline F-indoline-2',3'-diol
KEGG compound C22146

[Properties]
  Formula: C21H20N4O4
  Exact mass: 392.1485
  Mol weight: 392.41

[Reactions]
  Fumiquinazoline F + 3 [Reduced NADPH---hemoprotein reductase] + 2 Oxygen <=> Fumiquinazoline F-indoline-2',3'-diol + 3 [Oxidized NADPH---hemoprotein reductase] + 2 H2O (R12418, EC 1.14.14.-)
  Fumiquinazoline F-indoline-2',3'-diol + L-Alanine + ATP <=> Fumiquinazoline A + AMP + Diphosphate + H2O (R12419, EC 6.3.2.-)

[Pathways]
  Biosynthesis of various other secondary metabolites (map00997)
  Metabolic pathways (map01100)
  Biosynthesis of secondary metabolites (map01110)

[Modules]
  Fumiquinazoline biosynthesis, tryptophan + alanine + anthranilate => fumiquinazoline (M00901)

[Cross-references]
  PubChem: 405226337
